Possible Homo sapiens genes, matched automatically to the figure's text: IL32, PTGS2, MTCO2P12, VEGFA, VEGFB, VEGFC, VEGFD, PGF, PARP1, COL11A2, PARP2, PARP3, PARP4, PARP6, PARP8, PARP9, PARP10, PARP11, PARP12, PARP14, PARP15, PARP16, TNKS, TNKS2, TIPARP

Caption: Biological functions of IL-32 in non-inflammatory tumors. Different colors indicate each cancer type and cancer type specific signaling pathway. H. pylori: Helicobacter pylori, COX2: cyclooxygenase 2, ROS: reactive oxygen species, HPV E7: human papillomavirus E7 oncoprotein, PARP: poly ADP-ribose polymerase, VEGF: vascular endothelial growth factor, pSTAT3: phosphorylated signal transducer and activator of transcription 3, PKCδ: protein kinase C δ.
Paper: Interleukin-32: Frenemy in cancer?. Sora Han, et al. BMB Rep. 2019 Mar;52(3):165-174. PMC6476484, F2
Pathway figure: Biological functions of IL-32 in non-inflammatory tumors
